Pathway: UDP-4-deoxy-4-formamido-beta-L-arabinose biosynthesis
Organism: Shigella sonnei (strain Ss046)

Class: Nucleotide-sugar biosynthesis

Sub-pathway: UDP-4-deoxy-4-formamido-beta-L-arabinose from UDP-alpha-D-glucuronate
Step 1 of 3: Bifunctional polymyxin resistance protein ArnA, gene arnA (SSON_2316), UniProt Q3YZV1, EC 2.1.2.13, 1.1.1.305
  UDP-alpha-D-glucuronate + NAD(+) = UDP-beta-L-threo-pentopyranos-4-ulose + CO2 + NADH [RHEA:24702]
  UDP-4-amino-4-deoxy-beta-L-arabinose + (6R)-10-formyltetrahydrofolate = UDP-4-deoxy-4-formamido-beta-L-arabinose + (6S)-5,6,7,8-tetrahydrofolate + H(+) [RHEA:24706]
  Evidence for the pathway: by sequence model
Step 2 of 3: UDP-4-amino-4-deoxy-L-arabinose--oxoglutarate aminotransferase, gene arnB (SSON_2314), UniProt Q3YZV3, EC 2.6.1.87
  UDP-4-amino-4-deoxy-beta-L-arabinose + 2-oxoglutarate = UDP-beta-L-threo-pentopyranos-4-ulose + L-glutamate [RHEA:24710]
  Cofactors: pyridoxal 5'-phosphate
  Evidence for the pathway: by sequence model
Step 3 of 3: Bifunctional polymyxin resistance protein ArnA, gene arnA (SSON_2316), UniProt Q3YZV1, EC 2.1.2.13, 1.1.1.305
  UDP-alpha-D-glucuronate + NAD(+) = UDP-beta-L-threo-pentopyranos-4-ulose + CO2 + NADH [RHEA:24702]
  UDP-4-amino-4-deoxy-beta-L-arabinose + (6R)-10-formyltetrahydrofolate = UDP-4-deoxy-4-formamido-beta-L-arabinose + (6S)-5,6,7,8-tetrahydrofolate + H(+) [RHEA:24706]
  Evidence for the pathway: by sequence model
